da (daughterless)
Drosophila melanogaster, DroID transcription factor to gene interactions

Targets from REDfly-18-JAN-11 (1):
- dap (dacapo)

Targets from modENCODE-24-JAN-11 (2953):
14-3-3epsilon, 14-3-3zeta, 5-HT2A, a6, aay, ABCB7, Abcd3, abd-A, Abd-B, ac, Ac3, Acat1, Acbp2, AcCoAS, Acer, Acf, Ack, Acp36DE, Acsl, Act57B, Act5C, Act87E, Actn, AdamTS-B, Adar,
Adck5, ADD1, Adgf-A2, AdipoR, adp, Adss, Afg3l2, Afti, ago, AGO1, AGO2, Agpat3, Ahcy, AIMP3, Akap200, akirin, Akt, al, AlaRS, AlaRS-m, alc, Aldh, Aldh-III, Alh, alph,
alpha-Man-Ia, alpha-Spec, alpha4GT1, alphaSnap, alphaTub84B, alt, Ama, Amacr, amn, amos, Amph, AMPKalpha, amrt, Amun, amx, ana1, Ance, Ance-5, Ankrd49, Ant2, Antp, AnxB11, aop, aos, ap,
AP-1gamma, AP-1mu, AP-1sigma, AP-2sigma, Apc, aPKC, Aprt, apt, Apt1, ara, Arfip, Arglu1, ArgRS-m, ari-2, Arl2, Arl5, arm, Arms, Arp2, Arp8, Arpc3A, arr, Art1, Art3, Art4,
Art7, aru, arx, Asap, Asciz, ase, asf1, Ask1, asp, Asph, ASPP, AspRS, asRNA:CR32252, ast, AstA-R2, AstC-R1, Asx, Atat, Atet, Atg1, Atg17, Atg18b, Atg4b, Atg5, Atg8a,
Atg9, atl, ato, atos, ATP7, ATP8A, ATPsyndelta, ATPsynE, ATPsyngamma, Atu, Atxn7, aus, aux, Aven, awd, Awh, Axn, axo, Axud1, azot, B-H1, B-H2, B4, bab1, bab2,
Bacc, Baldspot, ball, Bap60, bard, baz, bbg, BBS1, bbx, bc10, bchs, BckdhA, bdg, beat-Ia, beat-IIIc, Bem46, ben, bib, bic, Bicra, Bili, Bin1, bin3, Bka, Blimp-1,
blot, blw, bmm, bnb, BNIP3, bnl, BobA, boca, bocks, boi, bol, bon, bonsai, bora, BORCS6, borr, bou, bowl, br, brat, Brd, brk, brn, Bro, Brr2,
bru3, Bruce, BRWD3, brwl, Bsg, BTBD9, BtbVII, btd, Btk, btn, btsz, bun, bur, bves, bw, bwa, Bx, byn, C15, C1GalTA, C3G, cact, cad, Cad74A, CadN,
CAH15, CAH7, CalpA, Calr, Cam, CanB, CAP, Cap-D3, Capr, caps, capt, car, CASK, cato, caup, cav, CBP, cbt, CCKLR-17D3, CD98hc, CDase, Cdc14, Cdc37, Cdc42, Cdc45,
Cdep, CdGAPr, CDK2AP1, Cdk4, Cdk9, Cds, ced-6, CenB1A, CenG1A, Cerk, cerv, cg, CG10011, CG10035, CG10053, CG10055, CG10098, CG10147, CG10151, CG10165, CG1024, CG10274, CG10283, CG10321, CG10338,
CG10347, CG10365, CG10383, CG10413, CG10428, CG10431, CG10435, CG10466, CG10479, CG10492, CG10516, CG10543, CG10555, CG10565, CG10576, CG10600, CG10646, CG10654, CG10674, CG10730, CG1074, CG10803, CG10841, CG10877, CG10898,
CG10903, CG10914, CG10939, CG10948, CG10979, CG11018, CG1103, CG11030, CG11034, CG11050, CG11069, CG11085, CG11122, CG11125, CG11134, CG11151, CG11155, CG11180, CG11247, CG11275, CG11357, CG11362, CG11369, CG11382, CG11417,
CG11444, CG11498, CG11523, CG11563, CG11583, CG11601, CG11629, CG11655, CG11672, CG11696, CG11699, CG11722, CG11723, CG11791, CG11825, CG11882, CG12010, CG12054, CG12056, CG12057, CG12081, CG12091, CG12096, CG12104, CG12106,
CG12111, CG12112, CG12133, CG12177, CG12204, CG12236, CG12237, CG12301, CG12316, CG12341, CG12379, CG12402, CG12420, CG12541, CG12581, CG1265, CG12659, CG12702, CG12708, CG1271, CG12730, CG12746, CG12768, CG12769, CG12773,
CG12818, CG12848, CG12849, CG12851, CG12895, CG12896, CG12909, CG12910, CG12926, CG12985, CG12986, CG12991, CG13016, CG13018, CG13029, CG13086, CG13096, CG13101, CG13102, CG1316, CG13171, CG13204, CG13215, CG13216, CG13217,
CG13220, CG13229, CG13239, CG1324, CG13287, CG13334, CG13339, CG13344, CG13365, CG13384, CG13392, CG13398, CG13427, CG13428, CG13454, CG13465, CG13484, CG13526, CG1360, CG13603, CG13623, CG13630, CG13653, CG13671, CG13689,
CG13728, CG13775, CG13784, CG13807, CG13837, CG13838, CG13872, CG13894, CG13895, CG13898, CG13917, CG13921, CG13926, CG13955, CG13982, CG13992, CG13994, CG13996, CG14000, CG14005, CG14036, CG14050, CG14104, CG14111, CG14135,
CG14194, CG14270, CG1440, CG14427, CG14440, CG14441, CG14442, CG14478, CG14491, CG14492, CG14502, CG14506, CG14543, CG14561, CG14563, CG14589, CG1463, CG14630, CG14647, CG14657, CG14671, CG14683, CG14691, CG14696, CG14710,
CG14757, CG14767, CG14785, CG14853, CG1486, CG14879, CG14891, CG1492, CG14926, CG14937, CG15019, CG15027, CG15059, CG15084, CG15111, CG15118, CG15160, CG15169, CG15170, CG15236, CG15269, CG15283, CG1529, CG1532, CG15358,
CG15375, CG15386, CG15390, CG15425, CG15429, CG1544, CG15445, CG15480, CG15482, CG15525, CG15533, CG15534, CG15599, CG15601, CG15625, CG15628, CG15641, CG15642, CG15696, CG15717, CG15771, CG1578, CG15814, CG15876, CG15877,
CG15922, CG1598, CG1640, CG16717, CG16721, CG16813, CG16815, CG16903, CG16904, CG16935, CG16959, CG16974, CG16989, CG17002, CG17030, CG17036, CG17068, CG17078, CG17129, CG17193, CG17249, CG17343, CG1737, CG17377, CG17568,
CG17574, CG17625, CG17646, CG17648, CG17660, CG17672, CG17687, CG17712, CG17721, CG17734, CG17776, CG17786, CG17816, CG1785, CG17896, CG17977, CG1806, CG18132, CG18170, CG1824, CG18368, CG18404, CG18507, CG18536, CG18540,
CG18549, CG18596, CG18635, CG18766, CG1888, CG1902, CG1907, CG1910, CG1943, CG1958, CG1971, CG2004, CG2017, CG2145, CG2162, CG2182, CG2186, CG2201, CG2211, CG2218, CG2224, CG2246, CG2310, CG2533, CG2540,
CG2611, CG2652, CG2698, CG2712, CG2747, CG2765, CG2790, CG2812, CG2854, CG2865, CG2887, CG2889, CG2909, CG2915, CG2921, CG2924, CG2930, CG30002, CG30015, CG30016, CG30036, CG30037, CG30062, CG30080, CG30096,
CG30105, CG30120, CG30122, CG30159, CG30161, CG30178, CG30184, CG3032, CG30323, CG30338, CG3036, CG30378, CG30389, CG30394, CG30398, CG30403, CG30431, CG3061, CG3071, CG3078, CG3085, CG3097, CG31038, CG3104, CG31064,
CG31121, CG31122, CG31141, CG31211, CG31223, CG31224, CG31233, CG31275, CG31301, CG31313, CG31342, CG31441, CG31454, CG3149, CG31516, CG31522, CG31523, CG31606, CG31626, CG31635, CG31637, CG31642, CG31643, CG31678, CG31710,
CG31729, CG31789, CG3184, CG31875, CG31908, CG31909, CG3191, CG3198, CG31999, CG32022, CG32037, CG32052, CG32066, CG32099, CG32163, CG32182, CG3224, CG32263, CG32276, CG32280, CG32298, CG32299, CG32313, CG32369, CG32425,
CG32428, CG32447, CG32483, CG32486, CG32532, CG32533, CG32625, CG32638, CG32639, CG32755, CG32762, CG32767, CG32809, CG32812, CG32982, CG32986, CG33108, CG33116, CG33136, CG33144, CG33155, CG33158, CG33169, CG33170, CG33203,
CG33229, CG33230, CG33233, CG33262, CG33284, CG33293, CG33325, CG3337, CG33463, CG33474, CG3349, CG33523, CG33557, CG3356, CG3358, CG33679, CG33704, CG33777, CG33791, CG3386, CG33985, CG34007, CG34015, CG34117, CG34126,
CG34140, CG34150, CG34179, CG34214, CG34224, CG34242, CG34250, CG34266, CG3430, CG34316, CG3434, CG34348, CG3437, CG34408, CG34409, CG34445, CG3529, CG3552, CG3597, CG3611, CG3625, CG3632, CG3635, CG3638, CG3655,
CG3704, CG3746, CG3776, CG3777, CG3788, CG3792, CG3793, CG3829, CG3847, CG3857, CG3862, CG3894, CG3918, CG3919, CG3927, CG3942, CG4004, CG4020, CG4036, CG4042, CG40485, CG40486, CG4119, CG4194, CG4199,
CG42232, CG42233, CG42238, CG42240, CG42245, CG42260, CG42271, CG4230, CG42306, CG42336, CG42340, CG42346, CG42371, CG42404, CG42540, CG42542, CG42588, CG42637, CG42671, CG42699, CG42747, CG4278, CG42784, CG42788, CG4282,
CG4287, CG4293, CG4294, CG43163, CG4325, CG43347, CG43367, CG43658, CG43759, CG4382, CG4390, CG43901, CG43980, CG4404, CG4440, CG4452, CG4455, CG44774, CG44838, CG4570, CG4593, CG4610, CG4611, CG4615, CG4619,
CG4660, CG4681, CG4702, CG4766, CG4768, CG4853, CG4882, CG4970, CG5002, CG5003, CG5033, CG5068, CG5098, CG5104, CG5112, CG5131, CG5149, CG5180, CG5191, CG5194, CG5196, CG5214, CG5273, CG5276, CG5281,
CG5292, CG5323, CG5327, CG5346, CG5445, CG5500, CG5504, CG5516, CG5521, CG5535, CG5554, CG5715, CG5742, CG5757, CG5776, CG5828, CG5902, CG5916, CG5937, CG5938, CG5953, CG5986, CG6044, CG6051, CG6094,
CG6149, CG6184, CG6191, CG6244, CG6329, CG6330, CG6340, CG6362, CG6398, CG6424, CG6470, CG6511, CG6550, CG6574, CG6614, CG6664, CG6693, CG6700, CG6769, CG6791, CG6843, CG6885, CG6891, CG6928, CG6966,
CG6983, CG6984, CG7011, CG7029, CG7059, CG7065, CG7071, CG7083, CG7102, CG7148, CG7215, CG7222, CG7239, CG7255, CG7271, CG7326, CG7387, CG7394, CG7484, CG7550, CG7564, CG7600, CG7611, CG7646, CG7655,
CG7694, CG7695, CG7706, CG7720, CG7728, CG7745, CG7747, CG7772, CG7791, CG7829, CG7841, CG7872, CG7884, CG7914, CG7968, CG7992, CG8003, CG8010, CG8031, CG8032, CG8034, CG8066, CG8097, CG8112, CG8117,
CG8119, CG8149, CG8173, CG8188, CG8191, CG8202, CG8243, CG8300, CG8306, CG8312, CG8314, CG8320, CG8353, CG8360, CG8366, CG8372, CG8388, CG8389, CG8414, CG8441, CG8664, CG8677, CG8726, CG8773, CG8788,
CG8814, CG8833, CG8841, CG8892, CG8929, CG9004, CG9062, CG9067, CG9114, CG9117, CG9147, CG9166, CG9168, CG9171, CG9205, CG9215, CG9240, CG9254, CG9281, CG9328, CG9386, CG9399, CG9406, CG9427, CG9436,
CG9512, CG9514, CG9593, CG9663, CG9682, CG9705, CG9752, CG9775, CG9801, CG9837, CG9849, CG9853, CG9855, CG9876, CG9921, chas, chb, Chd1, CheA84a, CHES-1-like, chic, chif, chn, Chrac-14, chrb,
Chro, ci, Ciao1, CIAPIN1, cib, cic, cindr, Cirl, ck, Cka, CkIalpha, ckn, Clic, CLIP-190, Cln7, clu, Cmpk, Cmtr1, Cnb, CNBP, cnc, Cnep1r2, cni, cnn, Cog1,
Cog3, coil, colt, comm, comm2, Con, Coop, CoRest, corn, coro, Corp, cort, corto, Cox17, COX7A, cpa, Cph, Cpr, Cpr60D, Cpsf160, CR14798, CR30279, CR30409, Crag, crb,
crc, CREG, CRMP, croc, crol, crp, Cse1, CSN4, CSN5, Csp, CstF50, CstF64, csw, ct, CtBP, CTCF, Cth, Ctl1, Ctl2, ctp, Ctr1A, Ctr9, ctrip, CtsB, CtsF,
cue, Cul5, Culd, cv, cv-d, cyc, CycA, CycB, CycB3, CycE, CycG, CycT, Cyp1, Cyp310a1, Cyp4d20, Cyp6a2, Cyp6v1, cype, Cys, CysRS, cyst, Cyt-b5, Cyt-c1, D, D12,
D2hgdh, DAAM, Daao2, Dab, dac, Dad1, dally, dan, danr, dar1, Daxx, Dbct, dbr, Dbx, Dcp-1, Dcps, DCTN1-p150, Dd, Def, Dek, Delta, Der-1, Desat1, Det, Df31,
Dfd, Dg, dgt4, Dhc36C, Dhc62B, Dhc64C, DhpD, Dhpr, dia, Diap1, dib, Dic1, Diedel, dikar, dimm, DIP-alpha, DIP-epsilon, disco, dj-1beta, Dlc90F, dlg1, Dlg5, Dlic, Dll, dlt,
dmrt11E, dmrt99B, Dmtn, DnaJ-H, dnc, dnk, dnr1, dnt, Doa, Doc1, Doc2, Doc3, dock, dod, Dok, dom, dome, dop, Dora, Dp, Dp1, DPCoAC, Dph1, Dph4, Dph5,
Dpit47, dpn, dpp, dpr8, Dr, Drak, Drat, Drep2, Drep4, drk, drm, Droj2, drongo, Dscam1, Dsor1, Dsp1, Dtg, dtn, DUBAI, dunk, dup, Dus2, dve, dx, Dyb,
Dyrk2, Dyro, Dys, Dysb, DZIP1, E(Pc), e(r), E(spl)m2-BFM, E(spl)m3-HLH, E(spl)m4-BFM, E(spl)m5-HLH, E(spl)m6-BFM, E(spl)m7-HLH, E(spl)m8-HLH, E(spl)malpha-BFM, E(spl)mbeta-HLH, E(spl)mdelta-HLH, E(spl)mgamma-HLH, e(y)3, E(z), E2f1, Eaf, east, Eb1, ebd1,
ebd2, ec, EcR, Ect3, ed, Edem2, Edg78E, Edg84A, edin, edl, Efa6, eff, eg, Egfr, egh, egl, egr, eIF2A, eIF2Bepsilon, eIF2D, eIF3a, eIF3b, eIF3f2, eIF3h, eIF3j,
eIF4A, eIF4G2, eIF4H1, Eip63E, Eip75B, Elal, elav, Elba1, Elba2, elm, EloA, EloC, Elp2, Elp3, ema, emc, emp, ems, en, ena, ens, Ent1, Ent2, Eogt, Epac,
eRF3, Erk7, erm, Ero1L, ERp44, esn, Esp, Ets21C, eve, Evi5, ewg, ex, Exd2, exex, Exo70, ey, eya, eyg, f, Faf2, Fak, fal, FAM21, fan, fand,
Fas3, FASN1, Fatp3, fax, FBgn0000054, FBgn0000409, FBgn0000497, FBgn0000556, FBgn0001981, FBgn0002607, FBgn0003887, FBgn0004009, FBgn0004364, FBgn0005592, FBgn0005630, FBgn0010575, FBgn0013984, FBgn0014002, FBgn0015393, FBgn0016700, FBgn0019886, FBgn0019948, FBgn0021818, FBgn0025806, FBgn0026370,
FBgn0026753, FBgn0028336, FBgn0028519, FBgn0028974, FBgn0033359, FBgn0033466, FBgn0034133, FBgn0035411, FBgn0035416, FBgn0036998, FBgn0036999, FBgn0037636, FBgn0037645, FBgn0038220, FBgn0038341, FBgn0038639, FBgn0038891, FBgn0041203, FBgn0050118, FBgn0051713, FBgn0052226, FBgn0086899, FBgn0086901, FBgn0250876, FBgn0261613,
FBgn0262511, FBgn0262720, FBgn0262735, FBgn0262742, FBgn0265434, FBgn0265988, FBgn0267727, Fbl6, Fbp1, Fbw5, Fbxl4, Fbxl7, FBXO11, fd96Cb, fdl, Fem-1, fend, FER, Fer1HCH, Fer2LCH, Fer3, Fib, Fife, Fili, Fim,
firl, Fitm, fj, fkh, fl(2)d, flfl, flip, fln, flw, Fmr1, fng, foi, for, form3, FoxK, Fpgs1, Fpps, fra, fray, frj, Frl, fru, fry, fs(1)h, fs(1)N,
Fsn, ftz, FucTA, FucTB, Fur1, fus, fwd, fws, fz2, fz4, fzo, fzr, fzy, g, G6P, Gale, Galk, Galphai, Galphao, Galt, GalT1, GAPcenA, garz, Gas8, GATAe,
Gba1b, GCC88, gcl, Gclc, Gclm, gcm, gcm2, Gcn2, GCS2beta, Gdi, gdl, gdl-ORF39, geko, gem, Gen, Gfat2, Ggt-1, GILT3, Gint3, gish, Git, gkt, GlcT, glec, Gli,
GlnRS, Glo1, GluProRS, GluRIIC, Glut1, Glut4EF, Glys, Gmap, Gmd, Gnpat, goe, gogo, Golgin245, Golgin97, Gp150, Gp210, Gpdh1, gpp, Gprk2, gprs, Gr10a, Gr59e, Gr59f, Gr5a, Gr64f,
Gr97a, grh, grim, Grip, Grip71, Grip75, Grip84, grn, grnd, gro, Grp170, gsb, gsb-n, Gsc, GstD11, GstO1, gt, gudu, Gug, Gyc76C, gzl, H15, H2.0, Hacd1, halo,
ham, Hand, hang, hb, hbn, HDAC1, HDAC6, hdly, hdm, Hecw, Hel25E, Hem, heph, Hers, hfp, hh, Hibch, hid, Him, HINT1, Hip14, Hipk, His2Av, His3.3A, His3.3B,
His4r, HisRS, hiw, hkb, HLH3B, HLH54F, Hmbs, Hmgcr, HmgD, Hmgs, HmgZ, Hmt4-20, Hmx, hng3, HnRNP-K, homer, hop, Hph, HPS1, HPS4, Hr39, Hr83, Hrb27C, Hrd3, hrg,
hry, Hs2st, Hs3st-A, Hs6st, Hsc70-3, Hsc70-4, Hsepi, Hsf, Hsl, Hsp110, Hsp60A, Hsp67Ba, hth, htl, HtrA2, hts, hubl, HUWE1, Hydr1, Hydr2, hydra, Hyls1, hyx, Ice1, Idgf1,
Idh, Idh3a, Idh3b, Idi, if, ifc, Ifrd1, IFT46, IFT54, Ih, IKKepsilon, IleRS, Ilp4, Ilp6, imd, ImpE3, ImpL2, ind, Indy, insb, insc, insv, IntS12, IntS4, IntS6,
IntS8, inv, Inx2, Inx3, Ip6k, IPIP, Ir20a, Ir48c, Ir68a, Ire1, ItgaPS5, Itgbn, ITP, jar, jb, jbug, jeb, Jhbp13, Jhbp14, Jhbp2, Jhbp6, jigr1, JIL-1, jing, JMJD6,
Jon25Bi, jp, Jupiter, jvl, Kah, Kank, Kap-alpha1, Kap3, Karybeta3, Kat60, kat80, kay, Kaz-m1, kcc, Kdm4B, Kdm5, kdn, Keap1, kek5, kermit, kibra, kis, klar, Klf15, klg,
Klp10A, Klp3A, Klp59C, klu, kmr, kn, kni, knrl, KP78a, Kpc1, Kpc2, Kr, Kr-h1, kra, kri, Krn, KrT95D, ksh, kst, ktub, kuk, kuz, l(1)G0004, l(1)G0289, l(1)G0320,
l(1)sc, l(2)34Fd, l(2)dtl, l(2)gd1, l(2)k01209, l(2)k09022, l(3)05822, l(3)73Ah, l(3)76BDm, l(3)L1231, l(3)neo38, L2HGDH, La, lab, Lac, lace, Lam, lama, Lamtor2, Lamtor3, LanA, LanB1, LanB2, lap, Lapsyn,
Lar, larp, Larp4B, Larp7, Lasp, lawc, laza, lbe, lbl, LBR, Lcp65Ad, Ldh, Leash, lectin-21Cb, lectin-22C, lectin-24Db, Lerp, LeuRS-m, lig, lili, lilli, Lim3, Lime, lin, lin-28,
lin-52, link, Liprin-alpha, Liprin-beta, Lk6, LManII, lmd, Lmx1a, lncRNA:CR13130, lncRNA:CR30055, lncRNA:CR32027, lncRNA:CR34044, lncRNA:CR34052, lncRNA:CR42862, lncRNA:CR9162, lncRNA:noe, loco, lolal, lost, lov, LPCAT, Lpin, Lrch, Lsm10, LSm3,
ltl, luna, lute, LysRS, lz, m-cup, M1BP, Mabi, Mad, Mad1, Madm, mael, MAGE, Magi, mago, MagR, magu, mahe, mam, Manf, MAPk-Ak2, Mapmodulin, Marcal1, mars, mas,
Mau2, mav, mbc, MBD-like, Mbs, Mccc1, Mccc2, Mcm10, Mcm5, Mcm6, Mco1, Mcr, Mdr49, Mec2, MED1, MED25, MED26, MED27, MED31, MED8, Mef2, mEFTs, mei-38, mei-P26, mei-S332,
Meics, Mekk1, melt, Meltrin, Membrin, Men-b, MEP-1, meru, Mes2, MESK2, meso18E, MESR3, MESR4, MESR6, metro, MetRS, Mettl3, mex1, mfas, mfrn, MFS14, MFS15, MFS16, Mgat2, Mgat3,
mgl, mGluR, Mgstl, Mhcl, mi, mib1, Mic26-27, mid, Mid1, mIF3, Miga, mino, mio, mip40, miple2, Mipp1, Mipp2, mir-184, mir-277, mir-34, mira, mirr, Mkp, MKP-4, Mkp3,
Mlc-c, Mmp2, Mms19, mmy, mnb, mnd, MnM, Mnn1, Mnr, Mob2, Moca-cyp, mod(mdg4), Moe, Mondo, mora, morgue, Mpc1, Mppe, mrj, Mrm2, mrn, mRpL10, mRpL11, mRpL16, mRpL17,
mRpL2, mRpL22, mRpL23, mRpL32, mRpL34, mRpL36, mRpL4, mRpL48, mRpL53, mRpS10, mRpS14, mRpS16, mRpS17, mRpS18B, mRpS21, mRpS22, mRpS28, mrt, ms(3)K81, msb1l, msi, msl-2, msl-3, msn, msps,
MsrA, mst, MTA1-like, Mtap, Mtch, mtd, mtDNA-helicase, mTerf3, mtgo, mth, mthl1, mthl5, mtm, mTor, Mtp, Mtpbeta, mts, mtTFB2, mu2, mub, Muc18B, mud, mura, mus201, mus81,
Muted, Mvl, mxc, Myo10A, Myo31DF, mys, Mys45A, N, Naa15-16, Naa20A, Naa30A, Naa30B, nab, Nab2, nac, Nacalpha, nAChRalpha7, nAChRbeta2, nAChRbeta3, Nadk1a, Nagk, Nak, nan, Nap1, Nasp,
NAT1, Nazo, NC2beta, Nca, Ncc69, ncm, Ncoa6, ND-18, ND-19, ND-20L, ND-51, ND-ACP, ND-ASHI, ND-B15, ND-B18, ND-MNLL, ND-MWFE, ND-PDSW, Ndf, Ndfip, NdufV3, neb, Nedd4, Nek2, Nelf-A,
Nemp, neo, Nep1, Nepl7, Nepl8, nerfin-1, nero, net, NetA, NetB, Neu2, neur, Nf1, Nhe1, Nhe2, Nhe3, nht, NimC2, NimC4, Nin, nito, NKAIN, nkd, Nlp, Nmd3,
Nmda1, Nmdmc, Nmnat, nmo, noc, Noc3, nocte, Nop17l, nop5, Nop60B, Nopp140, not, Not1, Notum, Nox, NP15.6, Nph, Nrk, nrm, Nrt, nrv2, Ns2, Ns3, Ns4, nsl1,
nsr, nst, Nsun2, Nt5a, Nt5c, Ntf-2, NTPase, Nuak, nub, Nubpl, nudE, nuf, nullo, Nulp1, numb, Nup205, Nup214, Nup35, Nup44A, Nup50, Nup93-1, Nup98-96, nvy, oaf, Oatp30B,
Oatp33Ea, Oatp58Dc, Oatp74D, Obp51a, Obp99a, oc, Ocho, ocm, Ocrl, Oda, odd, OdsH, Oga, Ogg1, ogre, olf413, opa, Optix, Or42a, Or42b, Or85f, Or88a, Orai, Orct2, org-1,
orion, ORMDL, Orp8, osa, Osbp, Oscillin, Oseg1, Oseg2, Oseg4, Oseg6, Osi22, Osi3, Osi4, Osi8, osk, otk, otk2, OtopLa, OtopLc, otp, out, ovo, oxt, oys, p,
p115, p130CAS, p24-1, p47, pAbp, Pabp2, pad, Pak, Pak3, PAN3, par-1, par-6, pasi1, Pask, Pat1, path, Patronin, Pax, pb, pbl, Pbp49, Pbp95, Pc, Pcif1, pcm,
PCNA, pcs, Pcyt1, Pdcd4, Pde8, pdgy, Pdha, Pdk, Pdk1, pdm2, Pdp1, Pdrg1, pds5, Pdss2, Pdxk, PDZ-GEF, peb, pelo, peng, Pep, Pepck1, Pepck2, per, pes, Pex11ab,
Pex11c, Pex19, Pez, Pfrx, Pgant5, Pgant6, Pgant7, Pgant9, PGAP1, PGAP3, Pgd, Pgi, Pglym78, Pgm1, ph-d, ph-p, Phax, PhKgamma, Phs, phtf, phtm, phu, Phyhd1, phyl, Pi3K59F,
pico, Piezo, Pif1A, Pif1B, Pif2, PIG-B, PIG-K, Pink1, Pino, pins, pio, pita, Pits, Pitslre, pk, Pka-C1, pkaap, Pkn, pll, plx, Pmm2, pn, Pngl, PNPase, pnr,
pns, pnt, pnut, Poc1, pod1, PolA2, PolD1, PolE1, PolH, polo, Polr1D, Polr2A, Polr2H, pon, Pop1, Pop2, porin, POSH, Poxm, Poxn, Pp1alpha-96A, Pp2B-14D, Pp2C1, Ppa, Ppcdc,
Ppcs, ppk19, ppk8, Ppn, PPP1R15, PPP4R2r, Ppt1, pr, Prat, PrBP, prd, prel, prim, Prim1, promL, pros, Prosalpha2, Prosalpha4, Prosalpha4T1, Prosap, Prp40, prtp, Prx4, Prx5, Prx6b,
Prx6c, ps, Psa, Psc, Psf3, PsGEF, PSMG1, psq, pst, ptc, Ptp10D, Ptp4E, Ptp61F, Ptp99A, Ptpmeg, Ptpmeg2, PTPMT1, Ptr, Ptx1, pug, pum, Pur-alpha, Pus1, put, Pvf3,
PVRAP, px, pxb, pyd, pygo, PyK, Pym, pyr, qless, Qsox1, r, Rab10, Rab11, Rab14, Rab19, Rab23, Rab26, Rab27, Rab5, Rab8, RabX1, RabX6, Rac2, Rack1, Rad60,
Raf, RAF2, RagC-D, Rala, RalGPS, Ran, RanBPM, Rap1, ras, Ras85D, RasGAP1, raskol, Rassf, RASSF8, rau, Rb97D, Rbf, Rbfox1, Rbm13, Rbp1-like, Rbpn-5, Rcc1, Rcd-1, Rcd-1r, Rcd4,
Rchy1, rdx, RecQ4, ReepA, Reepl1, Ref2, regucalcin, Rel, Rep, Reph, Reps, REPTOR, Ret, retm, Rfk, Rga, Rgl, Rh5, Rh7, Rhau, rho, Rho1, RhoGAP18B, RhoGAP71E, RhoGAP92B,
RhoGAP93B, RhoGAPp190, RhoGEF2, RhoGEF4, RhoGEF64C, RhoL, rib, Ric, rictor, Rift, Rilpl, Rim2, rin, Rint1, RIOK2, Rip11, Rlb1, Rm62, RNaseZ, RnpS1, RnrS, ro, robo1, robo2, rod,
Roe1, Rok, Rox8, Rpe, Rph, Rpi, RpL13A, RpL18A, RpL22, RpL24-like, RpL3, RpLP0-like, Rpn12R, Rpn2, Rpn8, Rpn9, Rpp21, rpr, RpS11, RpS14b, RpS15Ab, RpS16, RpS21, RpS28a, RpS28b,
RpS6, Rpt3, Rrp4, rt, Rtc1, Rtca, Rtel1, Rtf1, RtGEF, Rtnl1, rtv, ru, Rubicon, rudhira, run, rush, rut, Rx, ry, RyR, S, S-Lap8, S6k, sad, sala,
salm, Sam-S, SamDC, sand, sano, Sardh, sas, sav, sax, sba, Sbds, sc, SC35, sca, Scamp, SCAP, scat, SCCRO4, scf, Scgalpha, schlank, scny, SCOT, Scr, scra,
scrib, Scsalpha2, ScsbetaG, scw, scyl, sd, SdhAL, sdk, sdt, Sec16, Sec23, Sec5, Sec61alpha, Sec61gamma, Sec63, SecS, Seipin, SelR, Sema1a, Sema1b, Sema2a, senju, sens, sens-2, Septin2,
Septin4, Septin5, seq, Ser, Serinc, sesB, Set, Setd3, SF2, Sf3b6, sfl, Sfp70A4, Sfxn2, sgg, sgl, Sgsh, Sh3beta, SH3PX1, Shc, shep, shg, shn, shot, Shrm, sick,
SIFaR, sigmar, Sik3, sim, simj, Sin3A, Sirt1, Sirt4, sisA, Six4, siz, skd, SKIP, skl, Skp2, SkpA, sktl, sl, Slbp, Sld5, slgA, Slh, slif, Slik, slim,
sll, slmo, slou, slp1, slp2, slv, sm, smal, smash, SmD3, Smg5, smid, smo, Smox, smp-30, Smr, SMSr, Smu1, Smurf, Smyd4-1, Smyd5, SmydA-3, sna, Snap29, SNCF,
SNF4Agamma, sni, SNRPG, sns, Snx17, so, sob, Socs16D, Socs36E, Socs44A, sofe, sol, soti, Sox102F, Sox14, Sox21b, SoxN, Sp1, SP1173, spaw, spdi, spdo, SpdS, Spec2, spi,
spict, spin, Sply, Spn, spn-B, Spn28Dc, spo, SPoCk, spoon, Spp, spri, sprt, Spt, Spt5, Spt7, spz3, sqd, sqh, sr, Sr-CII, sra, Sras, Src64B, srl, sro,
srp, Srp54k, Srp72, srw, ss, Ssadh, Ssdp, ssh, Ssl1, ssp2, ssp3, sta, Stat92E, stau, stc, stck, stet, stg, Strn-Mlck, Stt3A, stumps, stwl, stx, sty, Su(dx),
Su(H), su(sable), Su(Tpl), Su(var)2-10, Su(var)205, Su(z)2, subdued, Sugb, Sulf1, Sumo, Surf4, Surf6, sut1, Suv3, sv, Svip, svp, sws, Sym, Synd, Synj, Syp, Syx13, Syx1A, Syx8,
T48, Tab2, tacc, TAF1C-like, Taf4, Tailor, tal-1A, tal-2A, tal-3A, tal-AA, Tango11, Tango14, Tango5, Tango6, Tango8, Tao, tap, tara, Task6, Tasp1, Tbcc, Tbcd, tbrd-2, Tcs4, Tdg,
Tdrd3, tei, temp, Ten-m, term, tex, tey, TfAP-2, TfIIA-L, TfIIFalpha, Thor, ths, Tim10, Tim17b2, Tim8, Tim9a, tin, tio, tipE, Tis11, tkv, tld, tll, Tm1, TM9SF3,
Tmem214, Tmep, Tmhs, Tmtc3, tna, Tnks, Tnpo, toc, toe, tok, Toll-6, Toll-7, Tollo, Tom, Top1, Top3alpha, Top3beta, tou, TP53INP, TppII, Tpst, Traf4, TRAM, trbl, Trc8,
Tre1, Tret1-1, Trf4-1, trh, Trim9, trio, Trl, Trmt6, trn, Trp1, Trs23, trx, Trxr1, Tsf2, tsh, Tsp26A, Tsp39D, Tsp3A, Tsp42Ea, Tsp5D, Tsp86D, Tsp97E, tsr, Tsr1, Ttc19,
Ttc7, ttk, TTLL4A, TTLL4B, ttm50, Tudor-SN, tup, tutl, twi, twin, tws, Txl, TyrRS, tzn, U4-U6-60K, Uba1, Uba2, Ubc10, Ubc6, Ubc87F, Ube3a, Ubi-p5E, ubl, Ublcp1, Ubqn,
Ubr1, Ubr3, Ubx, Ucp4B, Ucp4C, Uev1A, Ufd1, Ufl1, UGP, Ugt302C1, Ugt316A1, Ugt35D1, Ugt36A1, Ugt49B2, uif, UK114, unc, unc-104, Unc-115a, unc-119, unc-4, unc-5, Unc-76, unc79, unk,
unpg, upd1, upd2, UQCR-Q, Urod, ush, usp, Usp1, Usp10, Usp16-45, Usp2, Usp30, Usp47, Usp5, Uvrag, uzip, Vap33, Vdup1, veil, velo, VepD, vers, vg, Vha100-2, Vha16-1,
Vha68-1, VhaPPA1-1, Vhl, vig, vih, vimar, Vkor, vls, Vm26Aa, vnd, Vps13, Vps24, Vps28, Vps33B, Vps36, Vps4, Vps8, vri, Vrp1, vsg, Vsp37A, Vsx1, Vsx2, vvl, wake,
wap, wapl, wb, wbl, Wbp2, wcd, wcy, wda, wdb, wdp, Wdr37, Wdr62, wech, whd, wisp, wls, wnd, Wnt4, wntD, woc, wol, wor, wrd, Wsck, wts,
wuho, wun, wun2, X11L, x16, Xe7, Xpac, Xrcc2, Xrp1, yata, yellow-e3, yem, Ykt6, Yod1, Ypel, yps, Ythdc1, Z600, Zasp52, zen, zfh1, zfh2, Ziz, zld, ZnT41F,
ZnT63C, Zw, Zw10
